Calmodulin (cpd11666) in ModelSEED biochemistry

KEGG C00391

Consumed in:
- ATP [inside] + Calmodulin [inside] + Ubiquitin [outside] <=> PPi [outside] + AMP [inside] + (Ubiquitin)n-calmodulin [inside] (rxn06880, EC 6.3.2.21)
- ATP + Calmodulin + Ubiquitin <=> PPi + AMP + (Ubiquitin)n-calmodulin (rxn15531, EC 6.3.2.21)